Organism: Homo sapiens

Regulation collected from pathway and interaction resources:
1. NFIB (Nuclear factor 1 B-type) inhibits [this gene product] [HINT, HPRD, SIGNOR, SPIKE; PMID 26871637, 33961781, 9099724]
2. FOXA1 (Hepatocyte nuclear factor 3-alpha) activates [this gene product] [SIGNOR; PMID 24801505]
3. AR (Androgen receptor) regulates transcription of [this gene product] [HTRIdb; PMID 20610535]
4. NFIA (Nuclear factor 1 A-type) induces transcription of [this gene product] [SIGNOR; PMID 29106906]
5. NFIB (Nuclear factor 1 B-type) induces transcription of [this gene product] [SIGNOR; PMID 29106906]
6. hsa-miR-223-3p targets the mRNA of [this gene product] [miRTarBase; PMID 19850724]
7. Binding partners, no direction known: PIR [HPRD, SPIKE; PMID 9079676]; RFX1 [HPRD, SPIKE; PMID 12624117]; SKI [BioGRID, HPRD, SPIKE; PMID 9380514]

Intercellular roles and location: intracellular

Target: NFIX
Identifier: Q14938
Protein name: Nuclear factor 1 X-type